Organism: Desulfuromonas acetoxidans DSM 684
Source: RegPrecise 3
Regulator type: Transcription factor
Regulation mode: activator
Size: 1 genes in 1 operons
Method: comparative genomics reconstruction; positions are relative to the first gene's start codon

Regulated operons:
Operon hcp
  Site: TCTTGATCTGGATCAAAT at -86 (score 5.2)
  hcp (Dace_0679): Hydroxylamine reductase (EC 1.7.-.-)

Regulon: HcpR regulon
Biological process: Nitrosative stress response
Effector: Nitric oxide
Regulator family: CRP
Regulator locus tag: Dace_0485
Regulog: HcpR - Desulfuromonadales
